iECDH10B_1368: Glutamate Metabolism
Organism: Escherichia coli str. K-12 substr. DH10B
6 reactions and 10 genes.

- L-Glutamine + H2O -> L-Glutamate + Ammonium in the periplasm. Glutaminase (EC 6.3.5.2, 4.3.3.6, 6.3.5.5, 1.4.7.1, 6.3.5.4, 3.5.1.2, 6.3.4.2, 1.4.1.13, 3.5.1.38), encoded by ansB [ECDH10B_3132].
- ATP + L-Glutamate + Ammonium -> ADP + L-Glutamine + H+ + Phosphate in the cytosol. Glutamine synthetase (EC 6.3.1.2), encoded by glnA [ECDH10B_4060] or puuA [ECDH10B_1414].
- L-Glutamine + H2O -> L-Glutamate + Ammonium in the cytosol. Glutaminase (EC 6.3.5.2, 4.3.3.6, 6.3.5.5, 1.4.7.1, 6.3.5.4, 3.5.1.2, 6.3.4.2, 1.4.1.13, 3.5.1.38), encoded by pabB or ybaS [ECDH10B_0442] or yneH [ECDH10B_1655].
- L-Glutamate + H+ -> 4-Aminobutanoate + CO2 in the cytosol. Glutamate Decarboxylase (EC 4.1.1.15), encoded by gadB [ECDH10B_1624].
- L-Glutamate + H2O + NADP+ <-> 2-Oxoglutarate + H+ + NADPH + Ammonium in the cytosol. Glutamate dehydrogenase (NADP) (EC 1.4.1.13, 1.4.1.3, 1.4.1.4), encoded by gdhA [ECDH10B_1899].
- 2-Oxoglutarate + L-Glutamine + H+ + NADPH -> 2 L-Glutamate + NADP+ in the cytosol. Glutamate synthase (NADPH) (EC 1.4.1.13), encoded by gltB [ECDH10B_3387] and gltD [ECDH10B_3388].